NME3: innate immunity interactions
Curated in InnateDB. Organism: Homo sapiens.

APP physically associates with NME3 (physical association). protein array, PMID 21832049
RNF2 (RING1B) physically associates with NME3 (physical association). coimmunoprecipitation, epithelial cell, prostate gland, PMID 24457600